Intrinsic and extrinsic apoptosis pathways in mammalian cells
Differential Impacts of Alternative Splicing Networks on Apoptosis. Jung-Chun Lin, et al. Int J Mol Sci. 2016 Dec;17(12):2097. PMC5187897, F1

Intrinsic and extrinsic apoptosis pathways in mammalian cells. Environmental stimuli induce DNA damage or other cell stress which induces the release of second mitochondria-derived activator of caspase (SMAC), Apaf1, and cytochrome C from damaged mitochondria to form apoptosome. The presence of SMAC counteracts the repressive effect of inhibitor of apoptosis proteins, such as survivin on activate caspase-3 which acts the executer of intrinsic pathway. The extrinsic pathway is triggered by the binding of pro-apoptotic receptors and corresponding ligands that leads to the formation death-inducing signaling complex and subsequent activation of the downstream procaspases-8 and -10. TNF, tumor necrosis factor; TNFR, TNF receptor; TRAIL, TNF-related apoptosis-inducing ligand; TRAILR, TRAIL-receptor.

Automatic matches of the figure's words to Homo sapiens gene names (unchecked): APAF1, TRADD, FADD, FAS
